Scheme of the signaling cascade of actin remodeling
Williams Syndrome As a Model for Elucidation of the Pathway Genes – the Brain – Cognitive Functions: Genetics and Epigenetics. E. A. Nikitina, et al. Acta Naturae. 2014 Jan-Mar;6(1):9-22. PMC3999462, F8
